Regulated entity: ESR1
Type: protein
Organism: Homo sapiens
Identifier: P03372
Protein name: Estrogen receptor

Curated causal relations that act on it:
- KMT2D (Histone-lysine N-methyltransferase 2D) up-regulates ESR1 by binding.
  Evidence (PMID 16603732; Homo sapiens): A novel estrogen receptor (er)alpha coactivator complex, the mll2 complex, which consists of mll2, ash2, rbq3, and wdr5, was identified / disrupting the interaction between eralpha and the mll2 complex with small interfering rnas specific against mll2 or an mll2 fragment representing the interacting region with eralpha significantly inhibited the eralpha transcription activity.
- MLL2 complex (complex: KMT2D, MLL/SET subcomplex) up-regulates ESR1 by binding.
  Evidence (PMID 16603732; Homo sapiens): Eralpha directly binds to the mll2 complex through two lxxll motifs in a region of mll2 near the c terminus in a ligand-dependent manner. Disrupting the interaction between eralpha and the mll2 complex with small interfering rnas specific against mll2 or an mll2 fragment representing the interacting region with eralpha significantly inhibited the eralpha transcription activity.
- NCOA1 (Nuclear receptor coactivator 1) up-regulates ESR1 by binding.
  Evidence (PMID 9427757; Homo sapiens): Steroid receptor co-activator (src1) is one of a number of transcriptional co-activators that are capable of potentiating the activity of nuclear receptors including the oestrogen receptor (er).
- PGR (Progesterone receptor) up-regulates ESR1 by binding.
  Evidence (PMID 12612073; Homo sapiens, breast cancer cell): Here we identify two domains of prb, erid-i and -ii, mediating a direct interaction with the ligand-binding domain of eralpha.
- POU4F1 (POU domain, class 4, transcription factor 1) up-regulates the activity of ESR1 by binding.
  Evidence (PMID 9448000; Homo sapiens; 2): The POU domain of Brn-3a and Brn-3b was shown to interact with the DNA-binding domain of the ER. Brn-3-ER interactions also affect transcriptional activity of an ERE-containing promoter, such that in estradiol-stimulated cells, Brn-3b strongly activated the promoter via the ERE, while Brn-3a had a mild inhibitory effect.
- POU4F2 (POU domain, class 4, transcription factor 2) up-regulates the activity of ESR1 by binding.
  Evidence (PMID 9448000; Homo sapiens, MCF-7 cell; 2): the POU domain of Brn-3a and Brn-3b was shown to interact with the DNA-binding domain of the ER. Brn-3-ER interactions also affect transcriptional activity of an ERE-containing promoter, such that in estradiol-stimulated cells, Brn-3b strongly activated the promoter via the ERE, while Brn-3a had a mild inhibitory effect.
- 17beta-estradiol (small molecule) up-regulates the activity of ESR1 by chemical activation.
  Evidence (PMID 9048584; in vitro): In total 37 substances were tested for both ER subtypes (Fig. 3 and Table 1). In Fig. 3 several examples of typical competitor curves obtained are shown. In all cases monophasic curves were obtained for compounds with significant affinity. . The present study is the first in which the ligand binding properties of both ER subtypes are measured separately, and caution is needed when comparing RBAs from this study with the previous studies involving mixtures of ER subtypes.
- 17beta-estradiol (small molecule) up-regulates ESR1 by chemical activation.
  Evidence (PMID 17478088; Homo sapiens, breast cancer cell): Oestrogen receptors (er)alpha and beta modify the expression of genes involved in cell growth, proliferation and differentiation through binding to oestrogen response elements (eres) located in a number of gene promoters.
- 4,4'-sulfonyldiphenol (chemical) up-regulates the activity of ESR1 by chemical activation.
  Evidence (PMID 31995776; in vitro): This study investigated the endocrine-disrupting activity of BPA, BPF, and BPS alone or as a mixture and the agonistic and antagonistic activity of the BPs using an in vitro bioassay to detect ER-, AR-, and AhR-mediated activity. Here, we evaluated the endocrine-disrupting risks of the bisphenols by investigating their agonist and antagonist activities with the estrogen (ER), androgen (AR), and aryl hydrocarbon (AhR) receptors. Our results showed that BPA, BPS, and BPF (BPs) have estrogen agonist and androgen antagonist activities and decrease the ERα protein level. .
- afimoxifene (chemical) up-regulates the activity of ESR1 by chemical activation.
  Evidence (PMID 9048584; in vitro): In total 37 substances were tested for both ER subtypes (Fig. 3 and Table 1). In Fig. 3 several examples of typical competitor curves obtained are shown. In all cases monophasic curves were obtained for compounds with significant affinity. . The present study is the first in which the ligand binding properties of both ER subtypes are measured separately, and caution is needed when comparing RBAs from this study with the previous studies involving mixtures of ER subtypes.
- biphenyl-4,4'-diol (chemical) up-regulates the activity of ESR1 by chemical activation.
  Evidence (PMID 9751507; in vitro): Bisphenol A is an equally strong agonist for ERα as for ERβ, and the same is true for 4,4′-biphenol, which differs from bisphenol A in that it lacks the propane group between the phenolic rings.
- bisphenol A (chemical) up-regulates the activity of ESR1 by chemical activation.
  Evidence (PMID 31995776; in vitro): This study investigated the endocrine-disrupting activity of BPA, BPF, and BPS alone or as a mixture and the agonistic and antagonistic activity of the BPs using an in vitro bioassay to detect ER-, AR-, and AhR-mediated activity. Here, we evaluated the endocrine-disrupting risks of the bisphenols by investigating their agonist and antagonist activities with the estrogen (ER), androgen (AR), and aryl hydrocarbon (AhR) receptors. Our results showed that BPA, BPS, and BPF (BPs) have estrogen agonist and androgen antagonist activities and decrease the ERα protein level. .
  Evidence (PMID 9751507; in vitro): Bisphenol A is an equally strong agonist for ERα as for ERβ, and the same is true for 4,4′-biphenol, which differs from bisphenol A in that it lacks the propane group between the phenolic rings.
- bisphenol F (chemical) up-regulates the activity of ESR1 by chemical activation.
  Evidence (PMID 31995776; in vitro): This study investigated the endocrine-disrupting activity of BPA, BPF, and BPS alone or as a mixture and the agonistic and antagonistic activity of the BPs using an in vitro bioassay to detect ER-, AR-, and AhR-mediated activity. Here, we evaluated the endocrine-disrupting risks of the bisphenols by investigating their agonist and antagonist activities with the estrogen (ER), androgen (AR), and aryl hydrocarbon (AhR) receptors. Our results showed that BPA, BPS, and BPF (BPs) have estrogen agonist and androgen antagonist activities and decrease the ERα protein level. .
- diethylstilbestrol (chemical) up-regulates the activity of ESR1 by chemical activation.
  Evidence (PMID 9048584; in vitro): In total 37 substances were tested for both ER subtypes (Fig. 3 and Table 1). In Fig. 3 several examples of typical competitor curves obtained are shown. In all cases monophasic curves were obtained for compounds with significant affinity. . The present study is the first in which the ligand binding properties of both ER subtypes are measured separately, and caution is needed when comparing RBAs from this study with the previous studies involving mixtures of ER subtypes.
- estramustine (chemical) up-regulates the activity of ESR1 by chemical activation.
  Evidence (PMID 14755680; Homo sapiens): A variety of new estrogenic/anti‐estrogenic/selective estrogen receptor modulator (SERM)‐like compounds, including 2‐methoxyestradiol, genistein, resveratrol, licochalcone, Raloxifene, ICI 182,780, and estramustine are being evaluated for their potential in the next generation of PCa therapies.
- estriol (small molecule) up-regulates the activity of ESR1 by chemical activation.
  Evidence (PMID 9048584; in vitro): In total 37 substances were tested for both ER subtypes (Fig. 3 and Table 1). In Fig. 3 several examples of typical competitor curves obtained are shown. In all cases monophasic curves were obtained for compounds with significant affinity. . The present study is the first in which the ligand binding properties of both ER subtypes are measured separately, and caution is needed when comparing RBAs from this study with the previous studies involving mixtures of ER subtypes.
- estrone (small molecule) up-regulates the activity of ESR1 by chemical activation.
  Evidence (PMID 9048584; in vitro): In total 37 substances were tested for both ER subtypes (Fig. 3 and Table 1). In Fig. 3 several examples of typical competitor curves obtained are shown. In all cases monophasic curves were obtained for compounds with significant affinity. . The present study is the first in which the ligand binding properties of both ER subtypes are measured separately, and caution is needed when comparing RBAs from this study with the previous studies involving mixtures of ER subtypes.
- perfluorohexanesulfonic acid (chemical) up-regulates the activity of ESR1 by chemical activation.
  Evidence (PMID 23764977; in vitro): Seven PFCs [perfluorohexane sulfonate (PFHxS), perfluorooctane sulfonate (PFOS), perfluorooctanoate (PFOA), perfluorononanoate (PFNA), perfluorodecanoate (PFDA), perfluoroundecanoate (PFUnA), and perfluorododecanoate (PFDoA)] were analyzed in vitro for their potential to affect estrogen receptor (ER) and androgen receptor (AR) transactivity as well as aromatase enzyme activity. The PFCs were assessed as single compounds and in an equimolar mixture. PFHxS, PFOS and PFOA significantly induced the ER transactivity, whereas PFHxS, PFOS, PFOA, PFNA and PFDA significantly antagonized the AR activity in a concentration-dependent manner.
- perfluorooctane-1-sulfonic acid (chemical) up-regulates the activity of ESR1 by chemical activation.
  Evidence (PMID 23764977; in vitro): Seven PFCs [perfluorohexane sulfonate (PFHxS), perfluorooctane sulfonate (PFOS), perfluorooctanoate (PFOA), perfluorononanoate (PFNA), perfluorodecanoate (PFDA), perfluoroundecanoate (PFUnA), and perfluorododecanoate (PFDoA)] were analyzed in vitro for their potential to affect estrogen receptor (ER) and androgen receptor (AR) transactivity as well as aromatase enzyme activity. The PFCs were assessed as single compounds and in an equimolar mixture. PFHxS, PFOS and PFOA significantly induced the ER transactivity, whereas PFHxS, PFOS, PFOA, PFNA and PFDA significantly antagonized the AR activity in a concentration-dependent manner.
- perfluorooctanoic acid (chemical) up-regulates the activity of ESR1 by chemical activation.
  Evidence (PMID 23764977; in vitro): Seven PFCs [perfluorohexane sulfonate (PFHxS), perfluorooctane sulfonate (PFOS), perfluorooctanoate (PFOA), perfluorononanoate (PFNA), perfluorodecanoate (PFDA), perfluoroundecanoate (PFUnA), and perfluorododecanoate (PFDoA)] were analyzed in vitro for their potential to affect estrogen receptor (ER) and androgen receptor (AR) transactivity as well as aromatase enzyme activity. The PFCs were assessed as single compounds and in an equimolar mixture. PFHxS, PFOS and PFOA significantly induced the ER transactivity, whereas PFHxS, PFOS, PFOA, PFNA and PFDA significantly antagonized the AR activity in a concentration-dependent manner.
- tibolone (chemical) up-regulates the activity of ESR1 by chemical activation.
  Evidence (PMID 19464167; Homo sapiens): In this study, we have assessed the potential hormonal profile of tibolone and its primary metabolites on all human steroid receptors (PR, AR, GR, MR, ERα and ERβ) using HeLa or PC3 cells stably transfected with a given receptor and a luciferase reporter gene. We show that tibolone and its ∆ 4 -isomer predominantly bind and activate PR and AR whereas 3α and 3β-OH-tibolone predominantly bind and activate ERα (Table 1).
- PTPN3 (Tyrosine-protein phosphatase non-receptor type 3) up-regulates the activity of ESR1 by dephosphorylation at Tyr537 (CKNVVPLyDLLLEML).
  Evidence (PMID 26079946; Homo sapiens): Our recent studies further demonstrated that PTPH1 dephosphorylates estrogen receptor at Y537, increases estrogen receptor stability and nuclear accumulation, and enhances breast cancer sensitivity to anti-estrogens [ ].
- ABL1 (Tyrosine-protein kinase ABL1) up-regulates ESR1 by phosphorylation at Tyr219 (SIQGHNDyMCPATNQ), Tyr52 (DSSKPAVyNYPEGAA).
  Evidence (PMID 20101225; Homo sapiens, breast cancer cell): Eralpha can be phosphorylated on two sites, tyrosine 52 (y-52) and tyrosine 219 (y-219). Eralpha phosphorylation by c-abl stabilizes eralpha, resulting in enhanced eralpha transcriptional activity and increased expression of endogenous eralpha target genes.
- AKT (protein family: AKT1, AKT2, AKT3) up-regulates ESR1 by phosphorylation at Ser167 (GGRERLAsTNDKGSM), Ser106 (PLNSVSPsPLMLLHP), Ser118 (LHPPPQLsPFLQPHG), Ser104 (FPPLNSVsPSPLMLL).
  Evidence (PMID 11108261; Homo sapiens): Studies using mutants of er-alpha demonstrated that akt increased estrogen receptor activity through the amino-terminal activation function-1 (af-1). Serines s104 s106, s118, and s167 appear to play a role in the activation of er-alpha by akt.
- AKT1 (RAC-alpha serine/threonine-protein kinase) up-regulates ESR1 by phosphorylation at Ser104 (FPPLNSVsPSPLMLL), Ser106 (PLNSVSPsPLMLLHP), Ser118 (LHPPPQLsPFLQPHG), Ser167 (GGRERLAsTNDKGSM).
  Evidence (PMID 11108261; Homo sapiens): Studies using mutants of er-alpha demonstrated that akt increased estrogen receptor activity through the amino-terminal activation function-1 (af-1). Serines s104 s106, s118, and s167 appear to play a role in the activation of er-alpha by akt.
- AKT2 (RAC-beta serine/threonine-protein kinase) up-regulates the activity of ESR1 by phosphorylation at Ser167 (GGRERLAsTNDKGSM).
  Evidence (PMID 11139588; Chlorocebus aethiops, COS-1 cell): AKT activate ERalpha in the absence of estrogen. The consensus AKT phosphorylation site Ser-167 of ERalpha is required for phosphorylation and activation by AKT.
- AURKA (Aurora kinase A) up-regulates the activity of ESR1 by phosphorylation at Ser305 (IKRSKKNsLALSLTA), Ser167 (GGRERLAsTNDKGSM).
  Evidence (PMID 24166501; Homo sapiens): Based on these findings, we conclude that ERα-Ser167 and -Ser305 are phosphorylated by Aurora-A in vitro and in vivo . These data suggest that Aurora-A not only activates ERα activity but also enhances E2 action and that Aurora-A-induced ERα activation could not be inhibited by tamoxifen.
- CDK2 (Cyclin-dependent kinase 2) up-regulates ESR1 by phosphorylation at Ser106 (PLNSVSPsPLMLLHP), Ser118 (LHPPPQLsPFLQPHG), Ser104 (FPPLNSVsPSPLMLL), Ser294 (RAANLWPsPLMIKRS); acting in CyclinA2/CDK2.
  Evidence (PMID 10428798; Homo sapiens): Within er af-1, serines 104, 106, and 118 represent potential cdk phosphorylation sites, and in this current study, we ascertain their importance in mediating cyclin a-cdk2-dependent enhancement of er transcriptional activity.
  Evidence (PMID 23390529; Homo sapiens, breast cancer cell): The pi3k/akt pathway is necessary to activate cdk2, which phosphorylates eralphaser294, and mediates the binding between pin1 and eralpha
- CDK3 (Cyclin-dependent kinase 3) up-regulates the activity of ESR1 by phosphorylation at Ser104 (FPPLNSVsPSPLMLL), Ser118 (LHPPPQLsPFLQPHG), Ser106 (PLNSVSPsPLMLLHP).
  Evidence (PMID 26202215): CDK3 was shown to be overexpressed in breast cancer and phosphorylate ERα at Ser104/116 and Ser118. Furthermore, we found that Mir-873 inhibits ER activity and cell growth via targeting CDK3
- CDK7 (Cyclin-dependent kinase 7) up-regulates ESR1 by phosphorylation at Ser118 (LHPPPQLsPFLQPHG).
  Evidence (PMID 10949034; Homo sapiens): Activation of estrogen receptor alpha by s118 phosphorylation involves a ligand-dependent interaction with tfiih and participation of cdk7.
- CHUK (Inhibitor of nuclear factor kappa-B kinase subunit alpha) up-regulates the activity of ESR1 by phosphorylation at Ser118 (LHPPPQLsPFLQPHG).
  Evidence (PMID 15808510; Homo sapiens): These results demonstrated an estrogen-mediated increase in the phosphorylation of ERα at serine residue 118 by IKKα ( Figure 5 H, bottom). Wt IKKalpha, but not the IKKalpha kinase mutant, increased both estrogen dependent and -independent ERalpha activation.
- CyclinA2/CDK2 (complex: CCNA2, CDK2) up-regulates ESR1 by phosphorylation at Ser104 (FPPLNSVsPSPLMLL), Ser118 (LHPPPQLsPFLQPHG), Ser106 (PLNSVSPsPLMLLHP).
  Evidence (PMID 10428798; Homo sapiens): Within er af-1, serines 104, 106, and 118 represent potential cdk phosphorylation sites, and in this current study, we ascertain their importance in mediating cyclin a-cdk2-dependent enhancement of er transcriptional activity.
- EGFR (Epidermal growth factor receptor) up-regulates ESR1 by phosphorylation.
  Evidence (PMID 11887937; Homo sapiens, breast cancer cell): Activation of estrogen receptor-alpha (eralpha) by growth factors in the absence of estrogen is a well-documented phenomenon.Egfr tyrosine kinase in vitro stimulated the phosphorylation of recombinant er
- ERBB2 (Receptor tyrosine-protein kinase erbB-2) up-regulates ESR1 by phosphorylation.
  Evidence (PMID 15173068; Homo sapiens, breast cancer cell): The results presented here show for the first time that er redistribution to the cytoplasm and its interaction with her2 are important downstream effects of her2 overexpression, that erk1/2 is important for er cytoplasmic localization, and that subcellular localization of er may play a mechanistic role in determining the responsiveness of breast cancer cells to tamoxifen.
- ERK1/2 (protein family: MAPK3, MAPK1) up-regulates ESR1 by phosphorylation at Ser106 (PLNSVSPsPLMLLHP), Ser104 (FPPLNSVsPSPLMLL), Ser118 (LHPPPQLsPFLQPHG).
  Evidence (PMID 17615152; Homo sapiens, HeLa cell): In several estrogen response element-containing genes, the s118a mutation strongly reduced induction by e(2), and u0126 did not further reduce expression. Here, we show that serines 104 (s104) and 106 (s106) are also phosphorylated by mapk in vitro and upon stimulation of mapk activity in vivo.Phosphorylation at serines 104 and 106 by erk1/2 mapk is important for estrogen receptor-alpha activity
  Evidence (PMID 17615152; Homo sapiens, HeLa cell): In several estrogen response element-containing genes, the s118a mutation strongly reduced induction by e(2), and u0126 did not further reduce expression. Here, we show that serines 104 (s104) and 106 (s106) are also phosphorylated by mapk in vitro and upon stimulation of mapk activity in vivo.
- GSK3B (Glycogen synthase kinase-3 beta) up-regulates ESR1 by phosphorylation at Ser102 (GGFPPLNsVSPSPLM), Ser104 (FPPLNSVsPSPLMLL), Ser118 (LHPPPQLsPFLQPHG), Ser106 (PLNSVSPsPLMLLHP).
  Evidence (PMID 16076840; Homo sapiens): The gsk-3 inhibitor lithium chloride was used to determine the role of gsk-3 in phosphorylation of ser-102, -104, and -106 and ser-118 in vivo and to explore the role of these serines in the regulation of eralpha function. Treatment of cells with lithium chloride resulted in dephosphorylation of ser-104 and -106 and ser-118, which suggests these serine residues as targets for gsk-3 in vivo. Our results further suggest that eralpha phosphorylation by gsk-3 stabilizes eralpha under resting conditions and modulates eralpha transcriptional activity upon ligand binding. Estradiol and phorbol ester cause phosphorylation of serine 118 in the human estrogen receptor. Potentiation of human estrogen receptor alpha transcriptional activation through phosphorylation of serines 104 and 106 by the cyclin a-cdk2 complex.
- GTF2H2 (General transcription factor IIH subunit 2) up-regulates the activity of ESR1 by phosphorylation at Ser118 (LHPPPQLsPFLQPHG).
  Evidence (PMID 10949034; Homo sapiens): TFIIH Phosphorylates Human Estrogen Receptor α at Serine 118   We report here that Cdk7 overexpression stimulates transcription activation by ERα by stimulating phosphorylation of S118 in a ligand-dependent manner.
- Gbeta (protein family: GNB5, GNB3, GNB1, GNB2, GNB4) up-regulates ESR1 by phosphorylation.
  Evidence (PMID 17615152; Homo sapiens, HeLa cell; inferred from 70% family members): In several estrogen response element-containing genes, the s118a mutation strongly reduced induction by e(2), and u0126 did not further reduce expression. Here, we show that serines 104 (s104) and 106 (s106) are also phosphorylated by mapk in vitro and upon stimulation of mapk activity in vivo.Phosphorylation at serines 104 and 106 by erk1/2 mapk is important for estrogen receptor-alpha activity
- IKBKE (Inhibitor of nuclear factor kappa-B kinase subunit epsilon) up-regulates ESR1 by phosphorylation at Ser167 (GGRERLAsTNDKGSM).
  Evidence (PMID 19940156; Homo sapiens, breast cancer cell): Here, we show that ikkepsilon interacts with and phosphorylates estrogen receptor alpha (eralpha) on serine 167 in vitro and in vivo. As a result, ikkepsilon induces eralpha transactivation activity and enhances eralpha binding to dna.
- LCK (Tyrosine-protein kinase Lck) up-regulates ESR1 by phosphorylation at Tyr537 (CKNVVPLyDLLLEML).
  Evidence (PMID 10571988; Homo sapiens): On the basis of these data and other reports describing the structure and activity of y537 mutations, as well as knowledge of the three-dimensional structure of the her ligand binding domain, we propose an alternate model wherein y537f mutation favors an open pocket conformation, affecting the estrogen binding kinetics and stability of the hormone-bound, transcriptionally active closed pocket conformation.
  Evidence (PMID 9500442; Homo sapiens, breast cancer cell, HeLa cell): On the basis of these data and other reports describing the structure and activity of y537 mutations, as well as knowledge of the three-dimensional structure of the her ligand binding domain, we propose an alternate model wherein y537f mutation favors an open pocket conformation, affecting the estrogen binding kinetics and stability of the hormone-bound, transcriptionally active closed pocket conformation.
- MAPK1 (Mitogen-activated protein kinase 1) up-regulates ESR1 by phosphorylation at Ser118 (LHPPPQLsPFLQPHG), Ser106 (PLNSVSPsPLMLLHP), Ser104 (FPPLNSVsPSPLMLL).
  Evidence (PMID 17615152; Homo sapiens): In several estrogen response element-containing genes, the s118a mutation strongly reduced induction by e(2), and u0126 did not further reduce expression. Here, we show that serines 104 (s104) and 106 (s106) are also phosphorylated by mapk in vitro and upon stimulation of mapk activity in vivo.
  Evidence (PMID 12466266; Homo sapiens): Phosphorylation at serines 104 and 106 by erk1/2 mapk is important for estrogen receptor-alpha activity;ser118 is phosphorylated by mitogen-activated protein kinase (mapk) in vitro and in cells treated with epidermal growth factor (egf) and insulin-like growth factor (igf) in vivo.
  Evidence (PMID 17615152; Homo sapiens, HeLa cell): In several estrogen response element-containing genes, the s118a mutation strongly reduced induction by e(2), and u0126 did not further reduce expression. Here, we show that serines 104 (s104) and 106 (s106) are also phosphorylated by mapk in vitro and upon stimulation of mapk activity in vivo.Phosphorylation at serines 104 and 106 by erk1/2 mapk is important for estrogen receptor-alpha activity
  Evidence (PMID 18372406; Homo sapiens, breast cancer cell): In several estrogen response element-containing genes, the s118a mutation strongly reduced induction by e(2), and u0126 did not further reduce expression. Here, we show that serines 104 (s104) and 106 (s106) are also phosphorylated by mapk in vitro and upon stimulation of mapk activity in vivo.Phosphorylation at serines 104 and 106 by erk1/2 mapk is important for estrogen receptor-alpha activity
- MAPK14 (Mitogen-activated protein kinase 14) up-regulates ESR1 by phosphorylation at Ser118 (LHPPPQLsPFLQPHG), Thr311 (NSLALSLtADQMVSA).
  Evidence (PMID 15879307; Homo sapiens): Conversely, constitutively active mkk6 induced p38 mapk activation that recapitulated the effects of polyphenols by inducing eralpha phosphorylation and downstream activation of akt, and enos. The key role of eralpha ser-118 phosphorylation was confirmed in enos-transfected cos-7 cells
  Evidence (PMID 12138194; Homo sapiens): P38 mitogen-activated protein kinase was involved in estrogen receptor activation by estrogens and mekk1. Here, we report estrogen receptor-dependent p38 activation by estrogens in endometrial adenocarcinoma cells and in vitro and in vivo phosphorylation of the estrogen receptor alpha mediated through p38. The phosphorylation site was identified as threonine-311 (thr(311)), located in helix 1 of the hormone-binding domain.
- MAPK3 (Mitogen-activated protein kinase 3) up-regulates ESR1 by phosphorylation at Ser118 (LHPPPQLsPFLQPHG), Ser104 (FPPLNSVsPSPLMLL), Ser106 (PLNSVSPsPLMLLHP).
  Evidence (PMID 17615152; Homo sapiens, HeLa cell): In several estrogen response element-containing genes, the s118a mutation strongly reduced induction by e(2), and u0126 did not further reduce expression. Here, we show that serines 104 (s104) and 106 (s106) are also phosphorylated by mapk in vitro and upon stimulation of mapk activity in vivo.
  Evidence (PMID 18372406; Homo sapiens): In several estrogen response element-containing genes, the s118a mutation strongly reduced induction by e(2), and u0126 did not further reduce expression. Here, we show that serines 104 (s104) and 106 (s106) are also phosphorylated by mapk in vitro and upon stimulation of mapk activity in vivo.Phosphorylation at serines 104 and 106 by erk1/2 mapk is important for estrogen receptor-alpha activity
  Evidence (PMID 17615152; Homo sapiens, HeLa cell): In several estrogen response element-containing genes, the s118a mutation strongly reduced induction by e(2), and u0126 did not further reduce expression. Here, we show that serines 104 (s104) and 106 (s106) are also phosphorylated by mapk in vitro and upon stimulation of mapk activity in vivo.Phosphorylation at serines 104 and 106 by erk1/2 mapk is important for estrogen receptor-alpha activity
- MNAT1 (CDK-activating kinase assembly factor MAT1) up-regulates the activity of ESR1 by phosphorylation at Ser118 (LHPPPQLsPFLQPHG).
  Evidence (PMID 10949034; Homo sapiens): Human Estrogen Receptor α Is Phosphorylated at Serine 118 In Vivo by Cdk7
- MTOR (Serine/threonine-protein kinase mTOR) up-regulates the activity of ESR1 by phosphorylation.
  Evidence (PMID 26522726; Homo sapiens): Thus our results indicate that the interaction between ERα and raptor is necessary to recruit raptor to the nucleus, where mTOR phosphorylates and activates ERα.
- PAK1 (Serine/threonine-protein kinase PAK 1) up-regulates ESR1 by phosphorylation at Ser305 (IKRSKKNsLALSLTA).
  Evidence (PMID 12374744; Homo sapiens, breast): Pak1 directly phosphorylated the activation function-2 domain of the er at the n-terminal residue ser305, and its mutation to ala (s305a) abolished the pak1-mediated phosphorylation and transactivation functions of the er
- PAK4 (Serine/threonine-protein kinase PAK 4) up-regulates the activity of ESR1 by phosphorylation at Ser305 (IKRSKKNsLALSLTA).
  Evidence (PMID 26554417; Homo sapiens): Further, PAK4 phosphorylated ERα-Ser305, a phosphorylation event needed for the PAK4 activation of ERα-dependent transcription. Further, PAK4 phosphorylated ERalpha-Ser305, a phosphorylation event needed for the PAK4 activation of ERalpha dependent transcription.
- PRKACA (cAMP-dependent protein kinase catalytic subunit alpha) up-regulates ESR1 by phosphorylation at Ser305 (IKRSKKNsLALSLTA).
  Evidence (PMID 15193262; Homo sapiens): We show that phosphorylation of serine-305 in the hinge region of er_ by protein kinase a (pka) induced resistance to tamoxifenactivation of pka prevents tamoxifen-mediated inhibition of er transactivation
- PRKDC (DNA-dependent protein kinase catalytic subunit) stabilizes ESR1 by phosphorylation at Ser118 (LHPPPQLsPFLQPHG).
  Evidence (PMID 20219974; Homo sapiens): DNA-PK phosphorylates ERalpha at Ser-118. Phosphorylation resulted in stabilization of ERalpha protein as inhibition of DNA-PK resulted in its proteasomal degradation.
- RPS6K (protein family: RPS6KA5, RPS6KA4, RPS6KA3, RPS6KA2, RPS6KA1) up-regulates ESR1 by phosphorylation at Ser167 (GGRERLAsTNDKGSM).
  Evidence (PMID 7838153; Homo sapiens, breast cancer cell): Serine 167 is the major phosphorylation site on the human estrogen receptor. Phosphorylation is mediated by casein kinase ii.
- RPS6KA1 (Ribosomal protein S6 kinase alpha-1) up-regulates ESR1 by phosphorylation at Ser167 (GGRERLAsTNDKGSM).
  Evidence (PMID 7838153; Homo sapiens, breast cancer cell): Serine 167 is the major phosphorylation site on the human estrogen receptor. Phosphorylation is mediated by casein kinase ii.
- RPS6KA3 (Ribosomal protein S6 kinase alpha-3) up-regulates ESR1 by phosphorylation at Ser167 (GGRERLAsTNDKGSM).
  Evidence (PMID 19112174; Homo sapiens, breast cancer cell): S6k1 regulates estrogen receptor alpha (eralpha) by phosphorylating it on serine 167, leading to transcriptional activation of eralpha.
- RPS6KB1 (Ribosomal protein S6 kinase beta-1) up-regulates ESR1 by phosphorylation at Ser167 (GGRERLAsTNDKGSM).
  Evidence (PMID 7838153; Homo sapiens): Serine 167 is the major phosphorylation site on the human estrogen receptor. Phosphorylation is mediated by casein kinase ii.
- SRC (Proto-oncogene tyrosine-protein kinase Src) up-regulates ESR1 by phosphorylation at Tyr537 (CKNVVPLyDLLLEML).
  Evidence (PMID 9500442; Homo sapiens, breast cancer cell, HeLa cell): Although the molecular mechanisms underlying ligand-independent activation of era are not completely understood, phosphorylation of a serine residue in af1 has been implicated in the response to epidermal growth factor. Era is also a target for tyrosine phosphorylation, anda single tyrosine residue located immediately adjacent to af2 has been identified as a substrate for src-family tyrosine kinases.
- TFIIH (complex: ERCC2, ERCC3, GTF2H1, GTF2H2, GTF2H3, GTF2H2C, GTF2H5, GTF2H4, CAK complex) up-regulates ESR1 by phosphorylation at Ser118 (LHPPPQLsPFLQPHG).
  Evidence (PMID 10949034; Homo sapiens): Activation of estrogen receptor alpha by s118 phosphorylation involves a ligand-dependent interaction with tfiih and participation of cdk7.
- NR2E3 (Photoreceptor-specific nuclear receptor) increases the expression of ESR1 by transcriptional regulation.
  Evidence (PMID 22174013; Homo sapiens, MCF-7 cell): NR2E3 directly regulates expression of ESR1   Furthermore, overexpression of exogenous NR2E3 further increased expression of ESR1 and its downstream targets as well as its transcriptional activity in MCF-7 cells (Fig S1 of Supporting Information), strongly demonstrating that NR2E3 regulates ESR1 expression and subsequent ESR1-mediated induction of target genes.
- BRCA1 (Breast cancer type 1 susceptibility protein) down-regulates the activity of ESR1 (indirect).
  Evidence (PMID 11244506; Homo sapiens, breast cancer cell line, prostate cancer cell line): The BRCA1 gene was previously found to inhibit the transcriptional activity of the estrogen receptor [ER-alpha] in human breast and prostate cancer cell lines.
- GGNBP2 (Gametogenetin-binding protein 2) down-regulates the activity of ESR1 by binding.
  Evidence (PMID 27357812; Homo sapiens, T-47D cell): We further demonstrate that GGNBP2 protein physically interacts with ERα, inhibits E2-induced activation of estrogen response element-driven reporter activity, and attenuates ER target gene expression in T47D cells.
- NR0B2 (Nuclear receptor subfamily 0 group B member 2) down-regulates ESR1 by binding.
  Evidence (PMID 11861507; Homo sapiens, ovary): Our results identify shp as an inhibitor of 4-oht agonist activity in rl95-2 human endometrial carcinoma cells that express endogenous er?. We conclude that shp does not decrease er expression, but rather it is the direct interaction of shp with er that inhibits er transcriptional activity.
- afimoxifene (chemical) down-regulates the activity of ESR1 by chemical inhibition.
  Evidence (PMID 9048584; in vitro): In total 37 substances were tested for both ER subtypes (Fig. 3 and Table 1). In Fig. 3 several examples of typical competitor curves obtained are shown. In all cases monophasic curves were obtained for compounds with significant affinity. . The present study is the first in which the ligand binding properties of both ER subtypes are measured separately, and caution is needed when comparing RBAs from this study with the previous studies involving mixtures of ER subtypes.
- fulvestrant (chemical) down-regulates the activity of ESR1 by chemical inhibition.
  Evidence (PMID 12113237; Homo sapiens, breast cancer cell): Fulvestrant (Faslodex, formerly ICI 182,780) is a potent steroidal antiestrogen that mediates its effects by estrogen receptor downregulation.
- hexestrol (chemical) down-regulates the activity of ESR1 by chemical inhibition.
  Evidence (PMID 9048584; in vitro): In total 37 substances were tested for both ER subtypes (Fig. 3 and Table 1). In Fig. 3 several examples of typical competitor curves obtained are shown. In all cases monophasic curves were obtained for compounds with significant affinity. . The present study is the first in which the ligand binding properties of both ER subtypes are measured separately, and caution is needed when comparing RBAs from this study with the previous studies involving mixtures of ER subtypes.
- raloxifene (chemical) down-regulates the activity of ESR1 by chemical inhibition.
  Evidence (PMID 9048584; in vitro): In total 37 substances were tested for both ER subtypes (Fig. 3 and Table 1). In Fig. 3 several examples of typical competitor curves obtained are shown. In all cases monophasic curves were obtained for compounds with significant affinity. . The present study is the first in which the ligand binding properties of both ER subtypes are measured separately, and caution is needed when comparing RBAs from this study with the previous studies involving mixtures of ER subtypes.
- tamoxifen (chemical) down-regulates the activity of ESR1 by chemical inhibition.
  Evidence (PMID 20512796; Homo sapiens): Estrogen receptor-alpha (ER) antagonists have been widely used for breast cancer therapy. Despite initial responsiveness, hormone-sensitive ER-positive cancer cells eventually develop resistance to ER antagonists. It has been shown that in most of these resistant tumor cells, the ER is expressed and continues to regulate tumor growth. Recent studies indicate that tamoxifen initially acts as an antagonist, but later functions as an ER agonist, promoting tumor growth.
- tamoxifen citrate (chemical) down-regulates the activity of ESR1 by chemical inhibition.
  Evidence (PMID 20512796; Homo sapiens, breast cancer cell): Estrogen receptor-alpha (ER) antagonists have been widely used for breast cancer therapy. Despite initial responsiveness, hormone-sensitive ER-positive cancer cells eventually develop resistance to ER antagonists. It has been shown that in most of these resistant tumor cells, the ER is expressed and continues to regulate tumor growth. Recent studies indicate that tamoxifen initially acts as an antagonist, but later functions as an ER agonist, promoting tumor growth.
- DUSP22 (Dual specificity protein phosphatase 22) down-regulates the activity of ESR1 by dephosphorylation at Ser118 (LHPPPQLsPFLQPHG).
  Evidence (PMID 17384676; Homo sapiens): These results strongly suggest that DUSP22 acts as a negative regulator of the ERalpha-mediated signaling pathway whereas E2-induced phosphorylation and activation of ERalpha was suppressed by overexpression of DUSP22 but not catalytically inactive mutants.
- OTUB1 (Ubiquitin thioesterase OTUB1) down-regulates the activity of ESR1 by deubiquitination.
  Evidence (PMID 19383985): OTU Domain-containing ubiquitin aldehyde-binding protein 1 (OTUB1) deubiquitinates estrogen receptor (ER) alpha and affects ERalpha transcriptional activity. We show that OTUB1 negatively regulates transcription mediated by ERalpha in transient reporter gene assays and transcription mediated by endogenous ERalpha in Ishikawa endometrial cancer cells.
- CSNK2A1 (Casein kinase II subunit alpha) down-regulates ESR1 by phosphorylation at Ser282 (EGRGEVGsAGDMRAA), Ser559 (PTSRGGAsVEETDQS).
  Evidence (PMID 20043841; Homo sapiens, breast cancer cell, HeLa cell): Additionally protein kinase ck2 was identified as a kinase that phosphorylated eralpha at s282 and s559 s282 and s559 represent the second and third sites of er_ regulation by ck2. Remarkably, mutation of s282 or s559 to alanine resulted in near opposite functional effects on er_ as compared to mutation of s167 to alanine. Er_ ligand independent transcriptional activity was markedly enhanced upon mutation of s282 and s559 to alanine
- JAK2 (Tyrosine-protein kinase JAK2) down-regulates the quantity of ESR1 by phosphorylation.
  Evidence (PMID 21907792; Homo sapiens): From these results, it can be concluded that JAK2 negatively regulates ERalpha protein level.We next analyzed by which mechanisms JAK2 could regulate ERalpha protein level. We investigated whether JAK2 phosphorylates ERα resulting in its ubiquitination and proteasomal degradation.
- PRKACA (cAMP-dependent protein kinase catalytic subunit alpha) down-regulates ESR1 by phosphorylation at Ser236 (IDKNRRKsCQACRLR).
  Evidence (PMID 9891036; Homo sapiens): Phosphorylation of human estrogen receptor alpha by protein kinase a regulates dimerizationeralpha is phosphorylated by protein kinase a (pka) on serine-236 within the dna binding domain. Mutation of serine-236 to glutamic acid prevents dna binding by inhibiting dimerization by eralpha
- AIP (AH receptor-interacting protein) down-regulates the activity of ESR1 by transcriptional regulation.
  Evidence (PMID 21984905; Homo sapiens, MCF-7 cell): The immunophilin-like protein XAP2 is a negative regulator of estrogen signaling through interaction with estrogen receptor α.
- DNMT1 (DNA (cytosine-5)-methyltransferase 1) represses the expression of ESR1 by transcriptional regulation (indirect).
  Evidence (PMID 23242655; Homo sapiens, MDA-MB-468 cell): Our previous studies demonstrated that mutant p53 along with repression complex proteins including DNMT1, HDAC1 and MeCP2 is associated with ER-negative promoter in MDA-MB-468 cells.
- HDAC1 (Histone deacetylase 1) represses the expression of ESR1 by transcriptional regulation (indirect).
  Evidence (PMID 23242655; Homo sapiens, MDA-MB-468 cell): Our previous studies demonstrated that mutant p53 along with repression complex proteins including DNMT1, HDAC1 and MeCP2 is associated with ER-negative promoter in MDA-MB-468 cells.
- MECP2 (Methyl-CpG-binding protein 2) represses the expression of ESR1 by transcriptional regulation (indirect).
  Evidence (PMID 23242655; Homo sapiens, MDA-MB-468 cell): Our previous studies demonstrated that mutant p53 along with repression complex proteins including DNMT1, HDAC1 and MeCP2 is associated with ER-negative promoter in MDA-MB-468 cells.
  Evidence (PMID 15870696; Homo sapiens, MCF-7 cell): Valproate (VPA) induces silencing of the ERalpha, cyclin D1 and pS2 promoters. Chromatin immunoprecipitation (ChIP) analysis demonstrates that VPA induces recruitment of the 5-MeCpG binding protein MeCP2 to the ERalpha A promoter and also to the pS2 and cyclin D1 promoters
- SNAI2 (Zinc finger protein SNAI2) represses the expression of ESR1 by transcriptional regulation (indirect).
  Evidence (PMID 20509143; Homo sapiens, breast cancer cell): SLUG up-regulation engenders breast cancer cells with stem cell-like properties including enhanced expression of CD44 and Jagged-1 in conjunction with estrogen receptor alpha down-regulation, growth as mammospheres, and extracellular matrix invasiveness.
- BARD1 (BRCA1-associated RING domain protein 1) down-regulates the quantity of ESR1 by ubiquitination.
  Evidence (PMID 25740706; Homo sapiens): As shown in xref , both FOXK2 and BARD1 enhanced the ubiquitination of ERα, with the extent of ubiquitination being enhanced when both FOXK2 and BARD1 were overexpressed. These findings suggested that FOXK2 might act as a negative regulator of Estrogen receptorα, and its association with both Estrogen receptorα and BRCA1/BARD1 could lead to the down-regulation of Estrogen receptorα transcriptional activity, effectively regulating the function of Estrogen receptorα.
- RBX1 (E3 ubiquitin-protein ligase RBX1) destabilizes ESR1 by ubiquitination.
  Evidence (PMID 20130088; Homo sapiens, MCF-7 cell): I3C-dependent activation of the aryl hydrocarbon receptor (AhR) initiates Rbx-1 E3 ligase-mediated ubiquitination and proteasomal degradation of ERalpha protein.